Organism: Homo sapiens
Source: HGNC, mainclass

Members (3):
1. CCNH, CDK7, MNAT1

Category: CDK activating kinase complex